# References for The Chromatophore Protein Entry System (CPES) Family (TC 9.C.18)

Archibald, J.M. (2017). Evolution: Protein Import in a Nascent Photosynthetic Organelle. Curr. Biol. 27: R1004-R1006.
Nowack, E.C. and A.R. Grossman. (2012). Trafficking of protein into the recently established photosynthetic organelles of Paulinella chromatophora. Proc. Natl. Acad. Sci. USA 109: 5340-5345.
Nowack, E.C., H. Vogel, M. Groth, A.R. Grossman, M. Melkonian, and G. Glöckner. (2011). Endosymbiotic gene transfer and transcriptional regulation of transferred genes in Paulinella chromatophora. Mol Biol Evol 28: 407-422.
Oberleitner, L., A. Perrar, L. Macorano, P.F. Huesgen, and E.C.M. Nowack. (2022). A bipartite chromatophore transit peptide and N-terminal protein processing in the Paulinella chromatophore. Plant Physiol. 189: 152-164.
Oberleitner, L., G. Poschmann, L. Macorano, S. Schott-Verdugo, H. Gohlke, K. Stühler, and E.C.M. Nowack. (2020). The Puzzle of Metabolite Exchange and Identification of Putative Octotrico Peptide Repeat Expression Regulators in the Nascent Photosynthetic Organelles of. Front Microbiol 11: 607182.
Singer, A., G. Poschmann, C. Mühlich, C. Valadez-Cano, S. Hänsch, V. Hüren, S.A. Rensing, K. Stühler, and E.C.M. Nowack. (2017). Massive Protein Import into the Early-Evolutionary-Stage Photosynthetic Organelle of the Amoeba Paulinella chromatophora. Curr. Biol. 27: 2763-2773.e5.
Zhang, R., E.C. Nowack, D.C. Price, D. Bhattacharya, and A.R. Grossman. (2017). Impact of light intensity and quality on chromatophore and nuclear gene expression in Paulinella chromatophora, an amoeba with nascent photosynthetic organelles. Plant J. 90: 221-234.